Type: complex
Organism: Homo sapiens

Curated causal relations that act on it:
- AGO2 (Protein argonaute-2) is a component of [this complex].
  Evidence (PMID 16142218; Homo sapiens): Dicer and trbp interact in vivo and in vitro /our data indicate that trbp is primarily required for the assembly and/or functioning of si_ or mi_riscs in mammalian cells, but it may also facilitate the cleavage of pre_mirnas by dicer.
- DICER1 (Endoribonuclease Dicer) is a component of [this complex].
  Evidence (PMID 16142218; Homo sapiens): Dicer and trbp interact in vivo and in vitro /our data indicate that trbp is primarily required for the assembly and/or functioning of si_ or mi_riscs in mammalian cells, but it may also facilitate the cleavage of pre_mirnas by dicer.
- TARBP2 (RISC-loading complex subunit TARBP2) is a component of [this complex].
  Evidence (PMID 16142218; Homo sapiens): Dicer and trbp interact in vivo and in vitro /our data indicate that trbp is primarily required for the assembly and/or functioning of si_ or mi_riscs in mammalian cells, but it may also facilitate the cleavage of pre_mirnas by dicer.

Regulated entity: RISC(DICER1/AGO2/TARBP2)
Identifier: SIGNOR-C32
Members: TARBP2, AGO2, DICER1